Shikimate biosynthesis

Source: MetaCrop pathway diagram (crop plants)
Compartment: plastid

Processes:
1. phosphoenolpyruvate + D-erythrose 4-phosphate => P + 3-deoxy-D-arabino-heptulosonate-7-phosphate
   catalysed by: 3-deoxy-7-phosphoheptulonate synthase (EC 2.5.1.54)
2. 3-deoxy-D-arabino-heptulosonate-7-phosphate => P + 3-dehydroquinate
   catalysed by: 3-dehydroquinate synthase (EC 4.2.3.4)
3. 3-dehydroquinate <=> 3-dehydroshikimate
   catalysed by: 3-dehydroquinate dehydratase (EC 4.2.1.10)
4. NADPH + 3-dehydroshikimate <=> NADP+ + shikimate
   catalysed by: shikimate dehydrogenase (NADP(+)) (EC 1.1.1.25)
5. ATP + shikimate => ADP + 3-phosphoshikimate
   catalysed by: shikimate kinase (EC 2.7.1.71)
6. phosphoenolpyruvate + 3-phosphoshikimate <=> P + 5-O-(1-carboxyvinyl)-3-phosphoshikimate
   catalysed by: 3-phosphoshikimate 1-carboxyvinyltransferase (EC 2.5.1.19)
7. 5-O-(1-carboxyvinyl)-3-phosphoshikimate => P + chorismate
   catalysed by: chorismate synthase (EC 4.2.3.5)
